Pathway: Secondary metabolite biosynthesis
Organism: Aspergillus cristatus (Chinese Fuzhuan brick tea-fermentation fungus) (Eurotium cristatum)

Class: Secondary metabolite biosynthesis

Member: Reverse prenyltransferase criA, gene criA, UniProt A0A1E3B0T7, EC 2.5.1.-
  cyclo(L-tryptophyl-L-alanyl) + dimethylallyl diphosphate => preechinulin + diphosphate [RHEA:73767]
  Evidence for the pathway: by similarity
Member: Nonribosomal peptide synthetase criC, gene criC, UniProt A0A1E3B0T2, EC 6.3.2.-
  L-tryptophan + L-alanine + 2 ATP => cyclo(L-tryptophyl-L-alanyl) + 2 ADP + 2 phosphate + 2 H(+) [RHEA:73763] PMID:35843946
  Cofactors: pantetheine 4'-phosphate
  Evidence for the pathway: experimental (PMID:35843946)
Member: Cytochrome P450 monooxygenase criE, gene criE, UniProt A0A1E3B0R7, EC 1.-.-.-
  preechinulin + reduced [NADPH--hemoprotein reductase] + O2 => neoechinulin A + oxidized [NADPH--hemoprotein reductase] + 2 H2O + H(+) [RHEA:73771]
  Cofactors: heme
  Location: Membrane; Single-pass membrane protein
  Function: Cytochrome P450 monooxygenase; part of the gene cluster that mediates the biosynthesis of echinulin family alkaloid (PubMed:35843946). The pathway begins with the biosynthesis of the cyclic dipeptide cyclo-L-Trp-L-Ala (cyclo-TA) by the NRPS criC via condensation of L-alanine and L-tryptophan (PubMed:35843946). The prenyltransferase criA then catalyzes the first prenylation step, a reverse prenylation reaction at C2, to yield preechinulin (By similarity). Preechinulin is the substrate of the cytochrome P450 monooxygenase criE that catalyzes the formation of the double bond between C10 and C11 to produce neoechulin A (By similarity). The unique prenyltransferase criF functions as a competitive enzyme with criE for preechinulin metabolization and uses preechinulin for effective regiospecific prenylations. Preechinulin is prenylated by criF at C5 or C7. C7-prenylation leads to accumulation of tardioxopiperazine B without further modification by criF. In contrast, the C5-prenylated tardioxopiperazine A can be prenylated again by criF, predominantly at C7 to form echinulin or less frequently at C4 to give variecolorin L. CriF also accepts neoechilunin A to produce varlecolorin G (prenylation at C5) or isoechinulin A (prenylation at C7). CriF further converts isoechinulin A into dehydroechinulin. Moreover, a yet unidentified enzyme can also convert neoechilunin A into neoechilunin B by introducing a double bond between positions C14 and C17 and thus provides a further substrate to criF for C5 and C7 prenylation (By similarity).
  Evidence for the pathway: by similarity
Member: Prenyltransferase criF, gene criF, UniProt A0A1E3B0S1, EC 2.5.1.-
  preechinulin + dimethylallyl diphosphate => tardioxopiperazine B + diphosphate [RHEA:73775]
  preechinulin + dimethylallyl diphosphate => tardioxopiperazine A + diphosphate [RHEA:73779]
  tardioxopiperazine A + dimethylallyl diphosphate => echinulin + diphosphate [RHEA:73783]
  tardioxopiperazine A + dimethylallyl diphosphate => variecolorin L + diphosphate [RHEA:73787]
  neoechinulin A + dimethylallyl diphosphate => variecolorin G + diphosphate [RHEA:73791]
  neoechinulin A + dimethylallyl diphosphate => isoechinulin A + diphosphate [RHEA:73795]
  isoechinulin A + dimethylallyl diphosphate => dehydroechinulin + diphosphate [RHEA:73799]
  neoechinulin B + dimethylallyl diphosphate => isoechinulin B + diphosphate [RHEA:73803]
  Evidence for the pathway: by similarity
